Organism: Homo sapiens
Category: Drug Action

Compounds and other labels in the diagram
Succinic acid

Pathway: Succinic acid Drug Metabolism Action Pathway (PW144281)